Curated chemical-gene interactions, Comparative Toxicogenomics Database
Organism: Oryctolagus cuniculus

Interactions in context:
- PNPLA8 protein results in increased hydrolysis of the compound (PMID 15153555)
- tert-Butylhydroperoxide inhibits the reaction [PNPLA8 protein results in increased hydrolysis of the compound] (PMID 15153555)

Compound: choline plasmalogens (MeSH C032459)
